Organism: Shewanella amazonensis (strain ATCC BAA-1098 / SB2B)

Sub-pathway: N-formimidoyl-L-glutamate from L-histidine
Step 3 of 3: Imidazolonepropionase, gene hutI (Sama_0080), UniProt A1S1N6, EC 3.5.2.7
  4-imidazolone-5-propanoate + H2O = N-formimidoyl-L-glutamate [RHEA:23660]
  Cofactors: Zn(2+), Fe(3+)
  Location: Cytoplasm
  Function: Catalyzes the hydrolytic cleavage of the carbon-nitrogen bond in imidazolone-5-propanoate to yield N-formimidoyl-L-glutamate. It is the third step in the universal histidine degradation pathway.
  Evidence for the pathway: by sequence model

Pathway: L-histidine degradation into L-glutamate (amino-acid degradation) in Shewanella amazonensis (strain ATCC BAA-1098 / SB2B).
